A biochemical reaction

## Equation
ATP + 4-Amino-2-methyl-5-(phosphooxymethyl)pyrimidine <=> ADP + 4-Amino-5-hydroxymethyl-2-methylpyrimidine diphosphate

## Compounds
* ATP (C00002, C10H16N5O13P3)
* ADP (C00008, C10H15N5O10P2)
* 4-Amino-2-methyl-5-(phosphooxymethyl)pyrimidine (C04556, C6H10N3O4P)
* 4-Amino-5-hydroxymethyl-2-methylpyrimidine diphosphate (C04752, C6H11N3O7P2)

## Substrate-product pairs
* ATP / ADP (RC00002)
* 4-Amino-2-methyl-5-(phosphooxymethyl)pyrimidine / 4-Amino-5-hydroxymethyl-2-methylpyrimidine diphosphate (RC00002)

## Pathways
* Thiamine metabolism (map00730)
* Metabolic pathways (map01100)
* Biosynthesis of cofactors (map01240)

## Modules
* Thiamine biosynthesis, prokaryotes, AIR (+ DXP/tyrosine) => TMP/TPP (M00127)
* Thiamine biosynthesis, prokaryotes, AIR (+ DXP/glycine) => TMP/TPP (M00895)
* Thiamine biosynthesis, archaea, AIR (+ NAD+) => TMP/TPP (M00896)
* Thiamine biosynthesis, plants, AIR (+ NAD+) => TMP/thiamine/TPP (M00897)
* Thiamine biosynthesis, pyridoxal-5P => TMP/thiamine/TPP (M00898)
* Thiamine salvage pathway, HMP/HET => TMP (M00899)

This reaction is ATP:4-amino-2-methyl-5-phosphomethylpyrimidine phosphotransferase.
KEGG reaction R04509

## Enzymes
* phosphooxymethylpyrimidine kinase (EC 2.7.4.7)

## Orthologs
* hydroxymethylpyrimidine/phosphomethylpyrimidine kinase / thiaminase (THI20, K00877): budding yeast THI20, THI21
* hydroxymethylpyrimidine/phosphomethylpyrimidine kinase (thiD, K00941): E. coli thiD
* hydroxymethylpyrimidine kinase / phosphomethylpyrimidine kinase / thiamine-phosphate diphosphorylase (thiDE, K14153): Arabidopsis TH1
* hydroxymethylpyrimidine kinase / phosphomethylpyrimidine kinase / thiamine-phosphate diphosphorylase (thiDN, K21219)

## Cross-references
* RHEA: 19896
